Pathway figure: Genome-Wide Identification and Analysis of Stress Response of Trehalose-6-Phosphate Synthase and Trehalose-6-Phosphate Phosphatase Genes in Quinoa
Paper: Genome-Wide Identification and Analysis of Stress Response of Trehalose-6-Phosphate Synthase and Trehalose-6-Phosphate Phosphatase Genes in Quinoa. Xiaoting Wang, et al. Int J Mol Sci. 2023 Apr;24(8):6950. PMC10138372, F5
Text mining of the figure suggests these Homo sapiens genes: SERPINA3, ACTG1, ACTG2, FHL5, ACOT7, ACTBL2, POTEKP, POTEM, ANXA13, GBE1, OLFM1, COL25A1

Caption: GO Analysis of starch and sucrose metabolism (main routes related to trehalose metabolism) in quinoa leaves. (A) Overview of the starch and sucrose metabolism pathway in quinoa leaves in response to saline-alkali stress. Rectangles with orange frames, metabolites; circles, DEGs; blue solid lines with arrows, directions of the processes; rectangles with green frames, other metabolism pathways; gray dotted lines, connection of the starch and sucrose metabolism pathway with other metabolism pathways. The colors of rectangles and circles indicate significances, which are presented in color scales. The genes highlighted in red were detected by RT-qPCR. (B) RT-qPCR analysis of the DEGs. UBQ9 (AUR62020068) was used as endogenoue control. Three independent experiments per sample, three replicates per experiment. *, p < 0.05; **, p < 0.01; ***, p < 0.001; Student’s t-test. Abbreviations: AMY, α-amylase; GBE1, glycogen branching enzyme; glgA, glycogen synthase; glgC, ADPglucose pyrophosphorylase; ISA, isoamylase; malZ, maltodextrin glucosidase; SUS, sucrose synthase; T6P, trehalose 6-phosphate; TPP, trehalose 6-phosphate phosphatase; TPS, trehalose-6-phosphate synthase; UDP-glucose, uridine diphosphate glucose.
